SynGO synapse annotation of RAB26
GO-CAM causal activity model. Organism: Homo sapiens.
Rationale: Plekhg5 is a GEF that regulates the activity of Rab26 (Fig 7). In axons, loss of Plekhg5 led to a reduction in autophagosome density that could be elevated by expression of Rab26QL. Additionally, loss of the GEF also increases levels of the synaptic vesicle markers (synaptophysin 1, synaptobrevin 1, synaptotagmin 1 and synapsin 1). This is indicative that Rab26 is involved in the degradation of synaptic vesicle proteins via autophagy. Uniprot: has lipid anchor. Experimental description: cDNA encoding human Rab26 was used in 29084947 and 25643395. 19/01/2017 Pim Note: please note that the expert that created this annotation is part of the lab that created this publication. The species information is therefore derived from direct communication with the authors.
Gene products: RAB26

Annotated activities:
1. activity of RAB26 [cell-based assay, confocal microscopy, direct assay, immunodetection assay, over expression analysis, wide-field fluorescence microscopy: PMID 29084947]
   part of: regulation protein catabolic process at presynapse (occurs in hippocampal formation) [PMID 29084947]